A KEGG ortholog group

Pathways:
- ABC transporters (map02010)

The ortholog described above: glycerol transport system permease protein
KEGG ortholog K17322
Symbol: glpP
